Cyclic nucleotide-regulated channels (CNG)
Class: voltage-gated ion channel

Members:
1. CNGA1: CNGA1 (cyclic nucleotide gated channel subunit alpha 1)
2. CNGA2: CNGA2 (cyclic nucleotide gated channel subunit alpha 2)
3. CNGA3: CNGA3 (cyclic nucleotide gated channel subunit alpha 3)
4. CNGA4: CNGA4 (cyclic nucleotide gated channel subunit alpha 4)
5. CNGB1: CNGB1 (cyclic nucleotide gated channel subunit beta 1)
6. CNGB3: CNGB3 (cyclic nucleotide gated channel subunit beta 3)
7. HCN1: HCN1 (hyperpolarization activated cyclic nucleotide gated potassium channel 1)
8. HCN2: HCN2 (hyperpolarization activated cyclic nucleotide gated potassium and sodium channel 2)
9. HCN3: HCN3 (hyperpolarization activated cyclic nucleotide gated potassium channel 3)
10. HCN4: HCN4 (hyperpolarization activated cyclic nucleotide gated potassium channel 4)